Type: chemical
Organism: Homo sapiens

Targets:
1. [this chemical] down-regulates MAP2K5 by chemical inhibition. Other

Regulator: 3-[[3-[(dimethylamino)methyl]anilino]-phenylmethylidene]-N,N-dimethyl-2-oxo-1H-indole-6-carboxamide
Identifier: CHEBI:91423